One subsystem of iEcE24377_1341, a genome-scale metabolic model of Escherichia coli O139:H28 str. E24377A: 271 reactions and 7 genes (part 2 of 2).

reaction | equation | compartment | EC | gene rule | PMID
Glycolate transport via diffusion (extracellular to periplasm) | Glycolate [extracellular space] <-> Glycolate [periplasm] | several | - | phoE [EcE24377A_0273] or ompF [EcE24377A_1029] or ompN [EcE24377A_1560] or ompC [EcE24377A_2514] | -
Glycerol transport via diffusion (extracellular to periplasm) | Glycerol [extracellular space] <-> Glycerol [periplasm] | several | - | phoE [EcE24377A_0273] or ompF [EcE24377A_1029] or ompN [EcE24377A_1560] or ompC [EcE24377A_2514] | -
Iron (II) transport via diffusion (extracellular to periplasm) | Fe2+ [extracellular space] <-> Fe2+ [periplasm] | several | - | phoE [EcE24377A_0273] or ompF [EcE24377A_1029] or ompN [EcE24377A_1560] or ompC [EcE24377A_2514] | -
Glycine transport via diffusion (extracellular to periplasm) | Glycine [extracellular space] <-> Glycine [periplasm] | several | - | phoE [EcE24377A_0273] or ompF [EcE24377A_1029] or ompN [EcE24377A_1560] or ompC [EcE24377A_2514] | -
GMP transport via diffusion (extracellular to periplasm) | GMP [extracellular space] <-> GMP [periplasm] | several | - | ompN [EcE24377A_1560] or ompC [EcE24377A_2514] or phoE [EcE24377A_0273] or ompF [EcE24377A_1029] | -
H2s transport via diffusion (extracellular to periplasm) | Hydrogen sulfide [extracellular space] <-> Hydrogen sulfide [periplasm] | several | - | phoE [EcE24377A_0273] or ompF [EcE24377A_1029] or ompN [EcE24377A_1560] or ompC [EcE24377A_2514] | -
Hydrogen transport via diffusion (extracellular to periplasm) | Hydrogen [extracellular space] <-> Hydrogen [periplasm] | several | - | phoE [EcE24377A_0273] or ompF [EcE24377A_1029] or ompN [EcE24377A_1560] or ompC [EcE24377A_2514] | -
3-hydroxycinnamic acid transport via diffusion (extracellular to periplasm) | 3-hydroxycinnamic acid [extracellular space] <-> 3-hydroxycinnamic acid [periplasm] | several | - | phoE [EcE24377A_0273] or ompF [EcE24377A_1029] or ompN [EcE24377A_1560] or ompC [EcE24377A_2514] | -
Guanosine transport via diffusion (extracellular to periplasm) | Guanosine [extracellular space] <-> Guanosine [periplasm] | several | - | phoE [EcE24377A_0273] or ompF [EcE24377A_1029] or ompN [EcE24377A_1560] or ompC [EcE24377A_2514] | -
Glutathione (ox) transport via diffusion (extracellular to periplasm) | Oxidized glutathione [extracellular space] <-> Oxidized glutathione [periplasm] | several | - | phoE [EcE24377A_0273] or ompF [EcE24377A_1029] or ompN [EcE24377A_1560] or ompC [EcE24377A_2514] | -
Glutathione transport via diffusion (extracellular to periplasm) | Reduced glutathione [extracellular space] <-> Reduced glutathione [periplasm] | several | - | phoE [EcE24377A_0273] or ompF [EcE24377A_1029] or ompN [EcE24377A_1560] or ompC [EcE24377A_2514] | -
Mercury (Hg+2) transport via diffusion (extracellular to periplasm) | Mercury charged 2 [extracellular space] <-> Mercury charged 2 [periplasm] | several | - | phoE [EcE24377A_0273] or ompF [EcE24377A_1029] or ompN [EcE24377A_1560] or ompC [EcE24377A_2514] | -
GTP transport via diffusion (extracellular to periplasm) | GTP [extracellular space] <-> GTP [periplasm] | several | - | phoE [EcE24377A_0273] or ompF [EcE24377A_1029] or ompN [EcE24377A_1560] or ompC [EcE24377A_2514] | -
L-histidine transport via diffusion (extracellular to periplasm) | L-Histidine [extracellular space] <-> L-Histidine [periplasm] | several | - | phoE [EcE24377A_0273] or ompF [EcE24377A_1029] or ompN [EcE24377A_1560] or ompC [EcE24377A_2514] | -
Hydrogen peroxide transport via diffusion (external) | Hydrogen peroxide [extracellular space] <-> Hydrogen peroxide [periplasm] | several | - | phoE [EcE24377A_0273] or ompF [EcE24377A_1029] or ompN [EcE24377A_1560] or ompC [EcE24377A_2514] | -
H2O transport via diffusion (extracellular to periplasm) | H2O [extracellular space] <-> H2O [periplasm] | several | - | ompA [EcE24377A_1071] or EcE24377A_4398 or ompC [EcE24377A_2514] or phoE [EcE24377A_0273] or ompG [EcE24377A_1530] or ompN [EcE24377A_1560] or ompF [EcE24377A_1029] (can also be spontaneous) | -
L-homoserine transport via diffusion (extracellular to periplasm) | L-Homoserine [extracellular space] <-> L-Homoserine [periplasm] | several | - | phoE [EcE24377A_0273] or ompF [EcE24377A_1029] or ompN [EcE24377A_1560] or ompC [EcE24377A_2514] | -
3-(3-hydroxyphenyl)propionate transport via diffusion (extracellular to periplasm) | 3-(3-hydroxy-phenyl)propionate [extracellular space] <-> 3-(3-hydroxy-phenyl)propionate [periplasm] | several | - | ompF [EcE24377A_1029] or ompN [EcE24377A_1560] or ompC [EcE24377A_2514] or phoE [EcE24377A_0273] | -
Isethionate transport via diffusion (extracellular to periplasm) | Isethionic acid [extracellular space] <-> Isethionic acid [periplasm] | several | - | phoE [EcE24377A_0273] or ompF [EcE24377A_1029] or ompN [EcE24377A_1560] or ompC [EcE24377A_2514] | -
Hexanoate transport via diffusion (extracellular to periplasm) | Hexanoate (n-C6:0) [extracellular space] <-> Hexanoate (n-C6:0) [periplasm] | several | - | ompC [EcE24377A_2514] or phoE [EcE24377A_0273] or ompF [EcE24377A_1029] or ompN [EcE24377A_1560] | -
L-leucine transport via diffusion (extracellular to periplasm) | L-Leucine [extracellular space] <-> L-Leucine [periplasm] | several | - | phoE [EcE24377A_0273] or ompF [EcE24377A_1029] or ompN [EcE24377A_1560] or ompC [EcE24377A_2514] | -
Potassium transport via diffusion (extracellular to periplasm) | Potassium [extracellular space] <-> Potassium [periplasm] | several | - | phoE [EcE24377A_0273] or ompF [EcE24377A_1029] or ompN [EcE24377A_1560] or ompC [EcE24377A_2514] | -
Lipoate transport via diffusion (extracellular to periplasm) | Lipoate [extracellular space] <-> Lipoate [periplasm] | several | - | ompN [EcE24377A_1560] or ompC [EcE24377A_2514] or ompF [EcE24377A_1029] or phoE [EcE24377A_0273] | -
L-lactate transport via diffusion (extracellular to periplasm) | L-Lactate [extracellular space] <-> L-Lactate [periplasm] | several | - | ompF [EcE24377A_1029] or ompN [EcE24377A_1560] or ompC [EcE24377A_2514] or phoE [EcE24377A_0273] | -
L-alanyl-D-glutamate transport via diffusion (extracellular to periplasm) | L-alanine-D-glutamate [extracellular space] <-> L-alanine-D-glutamate [periplasm] | several | - | ompC [EcE24377A_2514] or ompN [EcE24377A_1560] or phoE [EcE24377A_0273] or ompF [EcE24377A_1029] | -
L-alanyl-L-glutamate transport via diffusion (extracellular to periplasm) | L-alanine-L-glutamate [extracellular space] <-> L-alanine-L-glutamate [periplasm] | several | - | ompC [EcE24377A_2514] or ompN [EcE24377A_1560] or phoE [EcE24377A_0273] or ompF [EcE24377A_1029] | -
Hypoxanthine transport via diffusion (extracellular to periplasm) | Hypoxanthine [extracellular space] <-> Hypoxanthine [periplasm] | several | - | phoE [EcE24377A_0273] or ompF [EcE24377A_1029] or ompN [EcE24377A_1560] or ompC [EcE24377A_2514] | -
Lactose transport via diffusion (extracellular to periplasm) | Lactose [extracellular space] <-> Lactose [periplasm] | several | - | phoE [EcE24377A_0273] or ompF [EcE24377A_1029] or ompN [EcE24377A_1560] or ompC [EcE24377A_2514] | -
Proton transport via diffusion (extracellular to periplasm) | H+ [extracellular space] <-> H+ [periplasm] | several | - | ompF [EcE24377A_1029] or ompN [EcE24377A_1560] or ompC [EcE24377A_2514] or phoE [EcE24377A_0273] | -
Malate transport via diffusion (extracellular to periplasm) | L-Malate [extracellular space] <-> L-Malate [periplasm] | several | - | phoE [EcE24377A_0273] or ompF [EcE24377A_1029] or ompN [EcE24377A_1560] or ompC [EcE24377A_2514] | -
Mannose 6-phosphate transport via diffusion (extracellular to periplasm) | D-Mannose 6-phosphate [extracellular space] <-> D-Mannose 6-phosphate [periplasm] | several | - | phoE [EcE24377A_0273] or ompF [EcE24377A_1029] or ompN [EcE24377A_1560] or ompC [EcE24377A_2514] | -
2-O-alpha-mannosyl-D-glycerate transport via diffusion (extracellular to periplasm) | 2(alpha-D-Mannosyl)-D-glycerate [extracellular space] <-> 2(alpha-D-Mannosyl)-D-glycerate [periplasm] | several | - | phoE [EcE24377A_0273] or ompF [EcE24377A_1029] or ompN [EcE24377A_1560] or ompC [EcE24377A_2514] | -
D-mannose transport via diffusion (extracellular to periplasm) | D-Mannose [extracellular space] <-> D-Mannose [periplasm] | several | - | phoE [EcE24377A_0273] or ompF [EcE24377A_1029] or ompN [EcE24377A_1560] or ompC [EcE24377A_2514] | -
L-lysine transport via diffusion (extracellular to periplasm) | L-Lysine [extracellular space] <-> L-Lysine [periplasm] | several | - | phoE [EcE24377A_0273] or ompF [EcE24377A_1029] or ompN [EcE24377A_1560] or ompC [EcE24377A_2514] | -
L-Lyxose transport via diffusion (extracellular to periplasm) | L-Lyxose [extracellular space] <-> L-Lyxose [periplasm] | several | - | phoE [EcE24377A_0273] or ompF [EcE24377A_1029] or ompN [EcE24377A_1560] or ompC [EcE24377A_2514] | -
D-Malate transport via diffusion (extracellular to periplasm) | D-Malate [extracellular space] <-> D-Malate [periplasm] | several | - | ompC [EcE24377A_2514] or ompN [EcE24377A_1560] or phoE [EcE24377A_0273] or ompF [EcE24377A_1029] | -
Melibiose transport via diffusion (extracellular to periplasm) | Melibiose [extracellular space] <-> Melibiose [periplasm] | several | - | phoE [EcE24377A_0273] or ompF [EcE24377A_1029] or ompN [EcE24377A_1560] or ompC [EcE24377A_2514] | -
Methanol transport via diffusion (extracellular to periplasm) | Methanol [extracellular space] <-> Methanol [periplasm] | several | - | ompN [EcE24377A_1560] or ompF [EcE24377A_1029] or ompC [EcE24377A_2514] or phoE [EcE24377A_0273] | -
L-idonate transport via diffusion (extracellular to periplasm) | L-Idonate [extracellular space] <-> L-Idonate [periplasm] | several | - | phoE [EcE24377A_0273] or ompF [EcE24377A_1029] or ompN [EcE24377A_1560] or ompC [EcE24377A_2514] | -
L-methionine S-oxide diffusion (extracellular) | L-Methionine Sulfoxide [extracellular space] <-> L-Methionine Sulfoxide [periplasm] | several | - | phoE [EcE24377A_0273] or ompF [EcE24377A_1029] or ompN [EcE24377A_1560] or ompC [EcE24377A_2514] | -
D-methionine transport via diffusion (extracellular to periplasm) | D-Methionine [extracellular space] <-> D-Methionine [periplasm] | several | - | phoE [EcE24377A_0273] or ompF [EcE24377A_1029] or ompN [EcE24377A_1560] or ompC [EcE24377A_2514] | -
L-methionine R-oxide diffusion (extracellular) | L-methionine-R-sulfoxide [extracellular space] <-> L-methionine-R-sulfoxide [periplasm] | several | - | phoE [EcE24377A_0273] or ompF [EcE24377A_1029] or ompN [EcE24377A_1560] or ompC [EcE24377A_2514] | -
Manganese (Mn+2) transport via diffusion (extracellular to periplasm) | Manganese [extracellular space] <-> Manganese [periplasm] | several | - | phoE [EcE24377A_0273] or ompF [EcE24377A_1029] or ompN [EcE24377A_1560] or ompC [EcE24377A_2514] | -
L-methionine transport via diffusion (extracellular to periplasm) | L-Methionine [extracellular space] <-> L-Methionine [periplasm] | several | - | phoE [EcE24377A_0273] or ompF [EcE24377A_1029] or ompN [EcE24377A_1560] or ompC [EcE24377A_2514] | -
Molybdate transport via diffusion (extracellular to periplasm) | Molybdate [extracellular space] <-> Molybdate [periplasm] | several | - | phoE [EcE24377A_0273] or ompF [EcE24377A_1029] or ompN [EcE24377A_1560] or ompC [EcE24377A_2514] | -
Magnesium (Mg+2) transport via diffusion (extracellular to periplasm) | Magnesium [extracellular space] <-> Magnesium [periplasm] | several | - | phoE [EcE24377A_0273] or ompF [EcE24377A_1029] or ompN [EcE24377A_1560] or ompC [EcE24377A_2514] | -
Minocycline transport via diffusion (extracellular to periplasm) | Minocycline [extracellular space] <-> Minocycline [periplasm] | several | - | ompN [EcE24377A_1560] or ompC [EcE24377A_2514] or ompF [EcE24377A_1029] or phoE [EcE24377A_0273] | -
Methanesulfonate transport via diffusion (extracellular to periplasm) | Methanesulfonate [extracellular space] <-> Methanesulfonate [periplasm] | several | - | phoE [EcE24377A_0273] or ompF [EcE24377A_1029] or ompN [EcE24377A_1560] or ompC [EcE24377A_2514] | -
Nitrious oxide transport via diffusion (extracellular to periplasm) | Nitrous oxide [extracellular space] <-> Nitrous oxide [periplasm] | several | - | phoE [EcE24377A_0273] or ompF [EcE24377A_1029] or ompN [EcE24377A_1560] or ompC [EcE24377A_2514] | -
L-isoleucine transport via diffusion (extracellular to periplasm) | L-Isoleucine [extracellular space] <-> L-Isoleucine [periplasm] | several | - | phoE [EcE24377A_0273] or ompF [EcE24377A_1029] or ompN [EcE24377A_1560] or ompC [EcE24377A_2514] | -
Nicotinic acid transport via diffusion (extracellular to periplasm) | Nicotinate [extracellular space] <-> Nicotinate [periplasm] | several | - | phoE [EcE24377A_0273] or ompF [EcE24377A_1029] or ompN [EcE24377A_1560] or ompC [EcE24377A_2514] | -
S-methyl-L-methionine transport via diffusion (extracellular to periplasm) | S-Methyl-L-methionine [extracellular space] <-> S-Methyl-L-methionine [periplasm] | several | - | phoE [EcE24377A_0273] or ompF [EcE24377A_1029] or ompN [EcE24377A_1560] or ompC [EcE24377A_2514] | -
Mannitol transport via diffusion (extracellular to periplasm) | D-Mannitol [extracellular space] <-> D-Mannitol [periplasm] | several | - | phoE [EcE24377A_0273] or ompF [EcE24377A_1029] or ompN [EcE24377A_1560] or ompC [EcE24377A_2514] | -
IMP transport via diffusion (extracellular to periplasm) | IMP [extracellular space] <-> IMP [periplasm] | several | - | phoE [EcE24377A_0273] or ompF [EcE24377A_1029] or ompN [EcE24377A_1560] or ompC [EcE24377A_2514] | -
Indole transport via diffusion (extracellular to periplasm) | Indole [extracellular space] <-> Indole [periplasm] | several | - | phoE [EcE24377A_0273] or ompF [EcE24377A_1029] or ompN [EcE24377A_1560] or ompC [EcE24377A_2514] | -
Sodium transport via diffusion (extracellular to periplasm) | Sodium [extracellular space] <-> Sodium [periplasm] | several | - | phoE [EcE24377A_0273] or ompF [EcE24377A_1029] or ompN [EcE24377A_1560] or ompC [EcE24377A_2514] | -
Inositol transport via diffusion (extracellular to periplasm) | Myo-Inositol [extracellular space] <-> Myo-Inositol [periplasm] | several | - | phoE [EcE24377A_0273] or ompF [EcE24377A_1029] or ompN [EcE24377A_1560] or ompC [EcE24377A_2514] | -
Nitric oxide transport via diffusion (extracellular to periplasm) | Nitric oxide [extracellular space] <-> Nitric oxide [periplasm] | several | - | phoE [EcE24377A_0273] or ompF [EcE24377A_1029] or ompN [EcE24377A_1560] or ompC [EcE24377A_2514] | -
Ammonia transport via diffusion (extracellular to periplasm) | Ammonium [extracellular space] <-> Ammonium [periplasm] | several | - | phoE [EcE24377A_0273] or ompF [EcE24377A_1029] or ompN [EcE24377A_1560] or ompC [EcE24377A_2514] | -
Nickel transport via diffusion (extracellular to periplasm) | Nickel [extracellular space] <-> Nickel [periplasm] | several | - | phoE [EcE24377A_0273] or ompF [EcE24377A_1029] or ompN [EcE24377A_1560] or ompC [EcE24377A_2514] | -
NMN transport via diffusion (extracellular to periplasm) | NMN [extracellular space] <-> NMN [periplasm] | several | - | phoE [EcE24377A_0273] or ompF [EcE24377A_1029] or ompN [EcE24377A_1560] or ompC [EcE24377A_2514] | -
Nitrite transport via diffusion (extracellular to periplasm) | Nitrite [extracellular space] <-> Nitrite [periplasm] | several | - | phoE [EcE24377A_0273] or ompF [EcE24377A_1029] or ompN [EcE24377A_1560] or ompC [EcE24377A_2514] | -
Nitrate transport via diffusion (extracellular to periplasm) | Nitrate [extracellular space] <-> Nitrate [periplasm] | several | - | ompN [EcE24377A_1560] or phoE [EcE24377A_0273] or ompF [EcE24377A_1029] or ompC [EcE24377A_2514] | -
Superoxide anion transport via diffusion (extracellular to periplasm) | Superoxide anion [extracellular space] <-> Superoxide anion [periplasm] | several | - | ompN [EcE24377A_1560] or ompC [EcE24377A_2514] or phoE [EcE24377A_0273] or ompF [EcE24377A_1029] | -
Phenethylacetaldehyde transport via diffusion (extracellular to periplasm) | Phenylacetaldehyde [extracellular space] <-> Phenylacetaldehyde [periplasm] | several | - | phoE [EcE24377A_0273] or ompF [EcE24377A_1029] or ompN [EcE24377A_1560] or ompC [EcE24377A_2514] | -
Oxygen transport via diffusion (extracellular to periplasm) | O2 [extracellular space] <-> O2 [periplasm] | several | - | phoE [EcE24377A_0273] or ompF [EcE24377A_1029] or ompN [EcE24377A_1560] or ompC [EcE24377A_2514] | -
Octanoate transport via diffusion (extracellular to periplasm) | Octanoate (n-C8:0) [extracellular space] <-> Octanoate (n-C8:0) [periplasm] | several | - | phoE [EcE24377A_0273] or ompF [EcE24377A_1029] or ompN [EcE24377A_1560] or ompC [EcE24377A_2514] | -
Phenethylamine transport via diffusion (extracellular to periplasm) | Phenethylamine [extracellular space] <-> Phenethylamine [periplasm] | several | - | phoE [EcE24377A_0273] or ompF [EcE24377A_1029] or ompN [EcE24377A_1560] or ompC [EcE24377A_2514] | -
L-phenylalanine transport via diffusion (extracellular to periplasm) | L-Phenylalanine [extracellular space] <-> L-Phenylalanine [periplasm] | several | - | phoE [EcE24377A_0273] or ompF [EcE24377A_1029] or ompN [EcE24377A_1560] or ompC [EcE24377A_2514] | -
Phosphate transport via diffusion (extracellular to periplasm) | Phosphate [extracellular space] <-> Phosphate [periplasm] | several | - | phoE [EcE24377A_0273] or ompF [EcE24377A_1029] or ompN [EcE24377A_1560] or ompC [EcE24377A_2514] | -
3-phenylpropionate transport via diffusion (extracellular to periplasm) | Phenylpropanoate [extracellular space] <-> Phenylpropanoate [periplasm] | several | - | phoE [EcE24377A_0273] or ompF [EcE24377A_1029] or ompN [EcE24377A_1560] or ompC [EcE24377A_2514] | -
Phosphonate transport via diffusion (extracellular to periplasm) | Phosphonate [extracellular space] <-> Phosphonate [periplasm] | several | - | phoE [EcE24377A_0273] or ompF [EcE24377A_1029] or ompN [EcE24377A_1560] or ompC [EcE24377A_2514] | -
Pantothenate transport via diffusion (extracellular to periplasm) | (R)-Pantothenate [extracellular space] <-> (R)-Pantothenate [periplasm] | several | - | phoE [EcE24377A_0273] or ompF [EcE24377A_1029] or ompN [EcE24377A_1560] or ompC [EcE24377A_2514] | -
Propanal transport via diffusion (extracellular to periplasm) | Propanal [extracellular space] <-> Propanal [periplasm] | several | - | phoE [EcE24377A_0273] or ompF [EcE24377A_1029] or ompN [EcE24377A_1560] or ompC [EcE24377A_2514] | -
L-Prolinylglycine transport via diffusion (extracellular to periplasm) | L-Prolinylglycine [extracellular space] <-> L-Prolinylglycine [periplasm] | several | - | phoE [EcE24377A_0273] or ompF [EcE24377A_1029] or ompN [EcE24377A_1560] or ompC [EcE24377A_2514] | -
Propionate transport via diffusion | Propionate (n-C3:0) [extracellular space] <-> Propionate (n-C3:0) [periplasm] | several | - | ompN [EcE24377A_1560] or ompF [EcE24377A_1029] or ompC [EcE24377A_2514] or phoE [EcE24377A_0273] | -
L-proline transport via diffusion (extracellular to periplasm) | L-Proline [extracellular space] <-> L-Proline [periplasm] | several | - | ompN [EcE24377A_1560] or ompC [EcE24377A_2514] or phoE [EcE24377A_0273] or ompF [EcE24377A_1029] | -
Psicoselysine transporter via diffusion (extracellular) | Psicoselysine [extracellular space] <-> Psicoselysine [periplasm] | several | - | ompC [EcE24377A_2514] or ompN [EcE24377A_1560] or phoE [EcE24377A_0273] or ompF [EcE24377A_1029] | -
Ornithine transport via diffusion (extracellular to periplasm) | Ornithine [extracellular space] <-> Ornithine [periplasm] | several | - | phoE [EcE24377A_0273] or ompF [EcE24377A_1029] or ompN [EcE24377A_1560] or ompC [EcE24377A_2514] | -
Phospho-L-serine transport via diffusion (extracellular to periplasm) | O-Phospho-L-serine [extracellular space] <-> O-Phospho-L-serine [periplasm] | several | - | phoE [EcE24377A_0273] or ompF [EcE24377A_1029] or ompN [EcE24377A_1560] or ompC [EcE24377A_2514] | -
Orotate transport via diffusion (extracellular to periplasm) | Orotate [extracellular space] <-> Orotate [periplasm] | several | - | ompC [EcE24377A_2514] or ompN [EcE24377A_1560] or ompF [EcE24377A_1029] or phoE [EcE24377A_0273] | -
Putrescine transport via diffusion (extracellular to periplasm) | Putrescine [extracellular space] <-> Putrescine [periplasm] | several | - | phoE [EcE24377A_0273] or ompF [EcE24377A_1029] or ompN [EcE24377A_1560] or ompC [EcE24377A_2514] | -
Pyridoxamine transport via diffusion (extracellular) | Pyridoxamine [extracellular space] <-> Pyridoxamine [periplasm] | several | - | ompC [EcE24377A_2514] or ompF [EcE24377A_1029] or ompN [EcE24377A_1560] or phoE [EcE24377A_0273] | -
Ribose transport via diffusion (extracellular to periplasm) | D-Ribose [extracellular space] <-> D-Ribose [periplasm] | several | - | phoE [EcE24377A_0273] or ompF [EcE24377A_1029] or ompN [EcE24377A_1560] or ompC [EcE24377A_2514] | -
Pyridoxine transport via diffusion (extracellular) | Pyridoxine [extracellular space] <-> Pyridoxine [periplasm] | several | - | ompC [EcE24377A_2514] or ompF [EcE24377A_1029] or ompN [EcE24377A_1560] or phoE [EcE24377A_0273] | -
L-rhamnose transport via diffusion (extracellular to periplasm) | L-Rhamnose [extracellular space] <-> L-Rhamnose [periplasm] | several | - | ompC [EcE24377A_2514] or phoE [EcE24377A_0273] or ompF [EcE24377A_1029] or ompN [EcE24377A_1560] | -
Pyridoxal transport via diffusion (extracellular) | Pyridoxal [extracellular space] <-> Pyridoxal [periplasm] | several | - | ompC [EcE24377A_2514] or ompF [EcE24377A_1029] or ompN [EcE24377A_1560] or phoE [EcE24377A_0273] | -
Pyruvate transport via diffusion (extracellular to periplasm) | Pyruvate [extracellular space] <-> Pyruvate [periplasm] | several | - | phoE [EcE24377A_0273] or ompF [EcE24377A_1029] or ompN [EcE24377A_1560] or ompC [EcE24377A_2514] | -
Quinate transport via diffusion (extracellular to periplasm) | Quinate [extracellular space] <-> Quinate [periplasm] | several | - | ompC [EcE24377A_2514] or ompN [EcE24377A_1560] or phoE [EcE24377A_0273] or ompF [EcE24377A_1029] | -
Ribose 5-phosphate transport via diffusion (extracellular to periplasm) | Alpha-D-Ribose 5-phosphate [extracellular space] <-> Alpha-D-Ribose 5-phosphate [periplasm] | several | - | phoE [EcE24377A_0273] or ompF [EcE24377A_1029] or ompN [EcE24377A_1560] or ompC [EcE24377A_2514] | -
SO2 transport via diffusion (extracellular to periplasm) | Sulfur dioxide [extracellular space] <-> Sulfur dioxide [periplasm] | several | - | phoE [EcE24377A_0273] or ompF [EcE24377A_1029] or ompN [EcE24377A_1560] or ompC [EcE24377A_2514] | -
Sulfite transport via diffusion (extracellular to periplasm) | Sulfite [extracellular space] <-> Sulfite [periplasm] | several | - | phoE [EcE24377A_0273] or ompF [EcE24377A_1029] or ompN [EcE24377A_1560] or ompC [EcE24377A_2514] | -
D-sorbitol transport via diffusion (extracellular to periplasm) | D-Sorbitol [extracellular space] <-> D-Sorbitol [periplasm] | several | - | phoE [EcE24377A_0273] or ompF [EcE24377A_1029] or ompN [EcE24377A_1560] or ompC [EcE24377A_2514] | -
Sulfate transport via diffusion (extracellular to periplasm) | Sulfate [extracellular space] <-> Sulfate [periplasm] | several | - | phoE [EcE24377A_0273] or ompF [EcE24377A_1029] or ompN [EcE24377A_1560] or ompC [EcE24377A_2514] | -
Spermidine transport via diffusion (extracellular to periplasm) | Spermidine [extracellular space] <-> Spermidine [periplasm] | several | - | phoE [EcE24377A_0273] or ompF [EcE24377A_1029] or ompN [EcE24377A_1560] or ompC [EcE24377A_2514] | -
Selenate transport via diffusion (extracellular to periplasm) | Selenate [extracellular space] <-> Selenate [periplasm] | several | - | ompN [EcE24377A_1560] or ompF [EcE24377A_1029] or ompC [EcE24377A_2514] or phoE [EcE24377A_0273] | -
L-serine transport via diffusion (extracellular to periplasm) | L-Serine [extracellular space] <-> L-Serine [periplasm] | several | - | phoE [EcE24377A_0273] or ompF [EcE24377A_1029] or ompN [EcE24377A_1560] or ompC [EcE24377A_2514] | -
Succinate transport via diffusion (extracellular to periplasm) | Succinate [extracellular space] <-> Succinate [periplasm] | several | - | phoE [EcE24377A_0273] or ompF [EcE24377A_1029] or ompN [EcE24377A_1560] or ompC [EcE24377A_2514] | -
Sucrose transport transport via diffusion (extracellular to periplasm) | Sucrose [extracellular space] <-> Sucrose [periplasm] | several | - | phoE [EcE24377A_0273] or ompF [EcE24377A_1029] or ompN [EcE24377A_1560] or ompC [EcE24377A_2514] | -
Sulfoaceate transport via diffusion (extracellular to periplasm) | Sulfoacetate [extracellular space] <-> Sulfoacetate [periplasm] | several | - | ompN [EcE24377A_1560] or ompC [EcE24377A_2514] or phoE [EcE24377A_0273] or ompF [EcE24377A_1029] | -
Shikimate transport via diffusion (extracellular to periplasm) | Shikimate [extracellular space] <-> Shikimate [periplasm] | several | - | phoE [EcE24377A_0273] or ompF [EcE24377A_1029] or ompN [EcE24377A_1560] or ompC [EcE24377A_2514] | -
D-tartrate transport via diffusion (extracellular to periplasm) | D-tartrate [extracellular space] <-> D-tartrate [periplasm] | several | - | ompN [EcE24377A_1560] or ompC [EcE24377A_2514] or phoE [EcE24377A_0273] or ompF [EcE24377A_1029] | -
Tartrate transport via diffusion (extracellular to periplasm) | L-tartrate [extracellular space] <-> L-tartrate [periplasm] | several | - | phoE [EcE24377A_0273] or ompF [EcE24377A_1029] or ompN [EcE24377A_1560] or ompC [EcE24377A_2514] | -
Selenite transport via diffusion (extracellular to periplasm) | Selenite [extracellular space] <-> Selenite [periplasm] | several | - | ompN [EcE24377A_1560] or ompF [EcE24377A_1029] or ompC [EcE24377A_2514] or phoE [EcE24377A_0273] | -
Thiocyanate transport via diffusion (extracellular to periplasm) | Thiocyanate [extracellular space] <-> Thiocyanate [periplasm] | several | - | phoE [EcE24377A_0273] or ompF [EcE24377A_1029] or ompN [EcE24377A_1560] or ompC [EcE24377A_2514] | -
Taurine transport via diffusion (extracellular to periplasm) | Taurine [extracellular space] <-> Taurine [periplasm] | several | - | phoE [EcE24377A_0273] or ompF [EcE24377A_1029] or ompN [EcE24377A_1560] or ompC [EcE24377A_2514] | -
Thymidine transport via diffusion (extracellular to periplasm) | Thymidine [extracellular space] <-> Thymidine [periplasm] | several | - | phoE [EcE24377A_0273] or ompF [EcE24377A_1029] or ompN [EcE24377A_1560] or ompC [EcE24377A_2514] | -
Thiamine transport via diffusion (extracellular to periplasm) | Thiamin [extracellular space] <-> Thiamin [periplasm] | several | - | phoE [EcE24377A_0273] or ompF [EcE24377A_1029] or ompN [EcE24377A_1560] or ompC [EcE24377A_2514] | -
Trehalose transport via diffusion (extracellular to periplasm) | Trehalose [extracellular space] <-> Trehalose [periplasm] | several | - | phoE [EcE24377A_0273] or ompF [EcE24377A_1029] or ompN [EcE24377A_1560] or ompC [EcE24377A_2514] | -
Phospho-L-threonine transport via diffusion (extracellular to periplasm) | L-Threonine O-3-phosphate [extracellular space] <-> L-Threonine O-3-phosphate [periplasm] | several | - | phoE [EcE24377A_0273] or ompF [EcE24377A_1029] or ompN [EcE24377A_1560] or ompC [EcE24377A_2514] | -
L-tryptophan transport via diffusion (extracellular to periplasm) | L-Tryptophan [extracellular space] <-> L-Tryptophan [periplasm] | several | - | phoE [EcE24377A_0273] or ompF [EcE24377A_1029] or ompN [EcE24377A_1560] or ompC [EcE24377A_2514] | -
Thiosulfate transport via diffusion (extracellular to periplasm) | Thiosulfate [extracellular space] <-> Thiosulfate [periplasm] | several | - | phoE [EcE24377A_0273] or ompF [EcE24377A_1029] or ompN [EcE24377A_1560] or ompC [EcE24377A_2514] | -
L-threonine transport via diffusion (extracellular to periplasm) | L-Threonine [extracellular space] <-> L-Threonine [periplasm] | several | - | phoE [EcE24377A_0273] or ompF [EcE24377A_1029] or ompN [EcE24377A_1560] or ompC [EcE24377A_2514] | -
Thymine transport via diffusion (extracellular to periplasm) | Thymine [extracellular space] <-> Thymine [periplasm] | several | - | ompF [EcE24377A_1029] or ompN [EcE24377A_1560] or ompC [EcE24377A_2514] or phoE [EcE24377A_0273] | -
Tetracycline transport via diffusion (extracellular to periplasm) | Tetracycline [extracellular space] <-> Tetracycline [periplasm] | several | - | ompN [EcE24377A_1560] or ompC [EcE24377A_2514] or ompF [EcE24377A_1029] or phoE [EcE24377A_0273] | -
Tungstate transport via diffusion (extracellular to periplasm) | Tungstate [extracellular space] <-> Tungstate [periplasm] | several | - | ompC [EcE24377A_2514] or ompN [EcE24377A_1560] or phoE [EcE24377A_0273] or ompF [EcE24377A_1029] | -
Tyramine transport via diffusion (extracellular to periplasm) | Tyramine [extracellular space] <-> Tyramine [periplasm] | several | - | phoE [EcE24377A_0273] or ompF [EcE24377A_1029] or ompN [EcE24377A_1560] or ompC [EcE24377A_2514] | -
Trimethylamine N-oxide transport via diffusion (extracellular to periplasm) | Trimethylamine N-oxide [extracellular space] <-> Trimethylamine N-oxide [periplasm] | several | - | phoE [EcE24377A_0273] or ompF [EcE24377A_1029] or ompN [EcE24377A_1560] or ompC [EcE24377A_2514] | -
Trimethylamine transport via diffusion (extracellular to periplasm) | Trimethylamine [extracellular space] <-> Trimethylamine [periplasm] | several | - | phoE [EcE24377A_0273] or ompF [EcE24377A_1029] or ompN [EcE24377A_1560] or ompC [EcE24377A_2514] | -
Phopho-L-tyrosine transport via diffusion (extracellular to periplasm) | Phosphotyrosine [extracellular space] <-> Phosphotyrosine [periplasm] | several | - | ompC [EcE24377A_2514] or phoE [EcE24377A_0273] or ompF [EcE24377A_1029] or ompN [EcE24377A_1560] | -
L-tyrosine transport via diffusion (extracellular to periplasm) | L-Tyrosine [extracellular space] <-> L-Tyrosine [periplasm] | several | - | phoE [EcE24377A_0273] or ompF [EcE24377A_1029] or ompN [EcE24377A_1560] or ompC [EcE24377A_2514] | -
L-valine transport via diffusion (extracellular to periplasm) | L-Valine [extracellular space] <-> L-Valine [periplasm] | several | - | phoE [EcE24377A_0273] or ompF [EcE24377A_1029] or ompN [EcE24377A_1560] or ompC [EcE24377A_2514] | -
UDP-N-acetyl-D-glucosamine transport via diffusion (extracellular to periplasm) | UDP-N-acetyl-D-glucosamine [extracellular space] <-> UDP-N-acetyl-D-glucosamine [periplasm] | several | - | phoE [EcE24377A_0273] or ompF [EcE24377A_1029] or ompN [EcE24377A_1560] or ompC [EcE24377A_2514] | -
Xanthine transport via diffusion (extracellular to periplasm) | Xanthine [extracellular space] <-> Xanthine [periplasm] | several | - | phoE [EcE24377A_0273] or ompF [EcE24377A_1029] or ompN [EcE24377A_1560] or ompC [EcE24377A_2514] | -
XMP transport via diffusion (extracellular to periplasm) | Xanthosine 5'-phosphate [extracellular space] <-> Xanthosine 5'-phosphate [periplasm] | several | - | phoE [EcE24377A_0273] or ompF [EcE24377A_1029] or ompN [EcE24377A_1560] or ompC [EcE24377A_2514] | -
Xanthosine transport via diffusion (extracellular to periplasm) | Xanthosine [extracellular space] <-> Xanthosine [periplasm] | several | - | phoE [EcE24377A_0273] or ompF [EcE24377A_1029] or ompN [EcE24377A_1560] or ompC [EcE24377A_2514] | -
L-xylulose transport via diffusion (extracellular to periplasm) | L-Xylulose [extracellular space] <-> L-Xylulose [periplasm] | several | - | phoE [EcE24377A_0273] or ompF [EcE24377A_1029] or ompN [EcE24377A_1560] or ompC [EcE24377A_2514] | -
D-xylose transport via diffusion (extracellular to periplasm) | D-Xylose [extracellular space] <-> D-Xylose [periplasm] | several | - | phoE [EcE24377A_0273] or ompF [EcE24377A_1029] or ompN [EcE24377A_1560] or ompC [EcE24377A_2514] | -
UDP-N-acetyl-D-galactosamine transport via diffusion (extracellular to periplasm) | UDP-N-acetyl-D-galactosamine [extracellular space] <-> UDP-N-acetyl-D-galactosamine [periplasm] | several | - | phoE [EcE24377A_0273] or ompF [EcE24377A_1029] or ompN [EcE24377A_1560] or ompC [EcE24377A_2514] | -
Zinc (Zn+2) transport via diffusion (extracellular to periplasm) | Zinc [extracellular space] <-> Zinc [periplasm] | several | - | phoE [EcE24377A_0273] or ompF [EcE24377A_1029] or ompN [EcE24377A_1560] or ompC [EcE24377A_2514] | -
UDPgalactose transport via diffusion (extracellular to periplasm) | UDPgalactose [extracellular space] <-> UDPgalactose [periplasm] | several | - | phoE [EcE24377A_0273] or ompF [EcE24377A_1029] or ompN [EcE24377A_1560] or ompC [EcE24377A_2514] | -
UDP-D-glucuronate transport via diffusion (extracellular to periplasm) | UDP-D-glucuronate [extracellular space] <-> UDP-D-glucuronate [periplasm] | several | - | phoE [EcE24377A_0273] or ompF [EcE24377A_1029] or ompN [EcE24377A_1560] or ompC [EcE24377A_2514] | -
UDPglucose transport via diffusion (extracellular to periplasm) | UDPglucose [extracellular space] <-> UDPglucose [periplasm] | several | - | phoE [EcE24377A_0273] or ompF [EcE24377A_1029] or ompN [EcE24377A_1560] or ompC [EcE24377A_2514] | -
UMP transport via diffusion (extracellular to periplasm) | UMP [extracellular space] <-> UMP [periplasm] | several | - | ompF [EcE24377A_1029] or ompN [EcE24377A_1560] or ompC [EcE24377A_2514] or phoE [EcE24377A_0273] | -
Uracil transport via diffusion (extracellular to periplasm) | Uracil [extracellular space] <-> Uracil [periplasm] | several | - | phoE [EcE24377A_0273] or ompF [EcE24377A_1029] or ompN [EcE24377A_1560] or ompC [EcE24377A_2514] | -
Urea transport via diffusion (extracellular to periplasm) | Urea [extracellular space] <-> Urea [periplasm] | several | - | phoE [EcE24377A_0273] or ompF [EcE24377A_1029] or ompN [EcE24377A_1560] or ompC [EcE24377A_2514] | -
D-arabinose transport via diffusion (extracellular to periplasm) | D Arabinose [extracellular space] <-> D Arabinose [periplasm] | several | - | phoE [EcE24377A_0273] or ompF [EcE24377A_1029] or ompN [EcE24377A_1560] or ompC [EcE24377A_2514] | -

Subsystem: Transport, Outer Membrane Porin